Relations of Homo sapiens 5beta-cholestane-3alpha,7alpha,12alpha-triol in HumanCyc, through Pathway Commons
The pairs below are inferred automatically from reactions and complexes. Any citations are for those, not for the pair itself.

5beta-cholestane-3alpha,7alpha,12alpha-triol is used to produce 7alpha,12alpha-dihydroxy-5beta-cholestan-3-one [PMID 1591235, 3459552].